GRIK5
Organism: Homo sapiens
Identifier: Q16478
Protein name: Glutamate receptor ionotropic, kainate 5

Regulation collected from pathway and interaction resources:
Transcription factors without a cited paper, each regulates transcription of GRIK5: E2F1 [PAZAR, RegNetwork, TRED, DoRothEA confidence A]
Binding partners, no direction known: GOLM1 [HPRD, SPIKE; PMID 16169070]; GPAA1 [HPRD, SPIKE; PMID 16169070]; GRIK2 [BioGRID, HPRD; PMID 15583001, 8288598, 9466455]; LRSAM1 [HPRD, SPIKE; PMID 16169070, 16713569]; MLF1 [HPRD, SPIKE; PMID 16169070]

Intercellular roles and location: cell surface, extracellular, intracellular, ion channel, plasma membrane, receptor, transmembrane, transporter